Caption: Schematic summary of stroke-induced dysregulation of the blood–CSF barrier via SPAK–NKCC1 signaling pathway. Ischemic stroke activation of SPAK–NKCC1 cascade in the ChP. Overstimulation of SPAK–NKCC1 signaling pathway activity leads to TJ damage, blood–CSF barrier dysfunction, and immune cell infiltration at the ChP. Ischemic reperfusion-mediated production of ROS can directedly activate SPAK–NKCC1 cascade and MMP9 protein expression with NF-κB activation as an upstream mechanism. Pharmacological inhibition of the SPAK–NKCC1 cascade attenuates blood–CSF barrier damage and brain inflammation
Paper: Role of SPAK–NKCC1 signaling cascade in the choroid plexus blood–CSF barrier damage after stroke. Jun Wang, et al. J Neuroinflammation. 2022;19:91. PMC9006540, F8
Pathway figure: SPAK–NKCC1 signaling cascade in the choroid plexus blood–CSF barrier damage after stroke
